Relations of Homo sapiens MIR877 in Comparative Toxicogenomics Database, through Pathway Commons

MIR877 is affected by 2,3,7,8-tetrachlorodibenzodioxine [PMID 29704546]; Silver [PMID 24974767, 26551752]; beryllium sulfate [PMID 33197057]; paracetamol [PMID 29067470]; sodium arsenite [PMID 28972549, 35314868].